Acquired generalized lipodystrophy
KEGG disease H01474
Also called: Lawrence syndrome
Category: Inherited metabolic disorder

Acquired generalized lipodystrophy (AGL), also called the Lawrence syndrome, is one subtype of acquired lipodystrophy caused by autoimmune disease, panniculitis or idiopathic. The disorder appears during the childhood and adolescence. Clinically, loss of subcutaneous fat occurs highly variable, exclusively at the face and extremities including legs, palms and some soles. In rare cases, intraabdomianl fat and bone marrow fat may also be spared. Similarly to congenitial generalized lipodystrophy, people with the disorder usually appear severe hepatic steatosis and fibrosis, diabetes, and hypertriglyceridemia. Metreleptin, as a recombinant analog of human leptin, has been approved for the treatment for the disorder as well as diet.

Parent group:
  Lipodystrophy

Classification:
  Human diseases in ICD-11 classification > 05 Endocrine, nutritional or metabolic diseases > Endocrine diseases > Other disorders of glucose regulation or pancreatic internal secretion > 5A44  Insulin-resistance syndromes

Cross-references:
  ICD-11: 5A44
  MeSH: D008060

References:
  Garg A. Clinical review#: Lipodystrophies: genetic and acquired body fat disorders. J Clin Endocrinol Metab 96:3313-25 (2011) doi:10.1210/jc.2011-1159
  Tchang BG et al. Metreleptin and generalized lipodystrophy and evolving therapeutic perspectives. Expert Opin Biol Ther 15:1061-75 (2015) doi:10.1517/14712598.2015.1052789
